# hsa-miR-141-3p
Organism: Homo sapiens
Identifier: MIMAT0000432

Regulation collected from pathway and interaction resources:
- ZEB1 (Zinc finger E-box-binding homeobox 1) represses transcription of hsa-miR-141-3p [TransmiR; PMID 18829540, 22384255, 24123265, 25178837]
- EZH2 (Histone-lysine N-methyltransferase EZH2) represses transcription of hsa-miR-141-3p [TransmiR; PMID 25264103, 25542019]
- MYC (Myc proto-oncogene protein) induces transcription of hsa-miR-141-3p [TransmiR; PMID 20053927, 28029649]
- SP1 (Transcription factor Sp1) activates (majority of sources) or inhibits hsa-miR-141-3p [TransmiR; PMID 24163379, 27550813]
- ASCL2 (Achaete-scute homolog 2) represses transcription of hsa-miR-141-3p [TransmiR; PMID 25371200]
- BMI1 (Polycomb complex protein BMI-1) represses transcription of hsa-miR-141-3p [TransmiR; PMID 27105531]
- BPIFA1 (BPI fold-containing family A member 1) regulates transcription of hsa-miR-141-3p [TransmiR; PMID 20053927]
- BRD7 (Bromodomain-containing protein 7) represses transcription of hsa-miR-141-3p [TransmiR; PMID 27010857]
- CDK4 (Cyclin-dependent kinase 4) induces transcription of hsa-miR-141-3p [TransmiR; PMID 24163379]
- CDKN2A (Tumor suppressor ARF) induces transcription of hsa-miR-141-3p [TransmiR; PMID 24163379]
- CDKN2A (Cyclin-dependent kinase inhibitor 2A) induces transcription of hsa-miR-141-3p [TransmiR; PMID 24163379]
- EED (Polycomb protein EED) represses transcription of hsa-miR-141-3p [TransmiR; PMID 25264103]
- EP300 (Histone acetyltransferase p300) represses transcription of hsa-miR-141-3p [TransmiR; PMID 22384255]
- FOXM1 (Forkhead box protein M1) represses transcription of hsa-miR-141-3p [TransmiR; PMID 24918286]
- FUS (RNA-binding protein FUS) induces transcription of hsa-miR-141-3p [TransmiR; PMID 25004804]
- GEMIN2 (Gem-associated protein 2) represses transcription of hsa-miR-141-3p [TransmiR; PMID 18829540]
- GRHL2 (Grainyhead-like protein 2 homolog) induces transcription of hsa-miR-141-3p [TransmiR; PMID 26933170]
- HDAC2 (Histone deacetylase 2) represses transcription of hsa-miR-141-3p [TransmiR; PMID 23975430]
- JUN (Transcription factor Jun) represses transcription of hsa-miR-141-3p [TransmiR; PMID 27550813]
- KAT2B (Histone acetyltransferase KAT2B) represses transcription of hsa-miR-141-3p [TransmiR; PMID 22384255]
- KDM5B (Lysine-specific demethylase 5B) represses transcription of hsa-miR-141-3p [TransmiR; PMID 23759590]
- KLF5 (Krueppel-like factor 5) induces transcription of hsa-miR-141-3p [TransmiR; PMID 24126055]
- KLF8 (Krueppel-like factor 8) represses transcription of hsa-miR-141-3p [TransmiR; PMID 26025929]
- MUC1 (Mucin-1) represses transcription of hsa-miR-141-3p [TransmiR; PMID 24143167]
- MYB (Transcriptional activator Myb) induces transcription of hsa-miR-141-3p [TransmiR; PMID 24067373]
- PELP1 (Proline-, glutamic acid- and leucine-rich protein 1) represses transcription of hsa-miR-141-3p [TransmiR; PMID 23975430]
- PLK1 (Serine/threonine-protein kinase PLK1) represses transcription of hsa-miR-141-3p [TransmiR; PMID 25505268]
- SCAF11 (Protein SCAF11) represses transcription of hsa-miR-141-3p [TransmiR; PMID 18829540]
- SNAI1 (Zinc finger protein SNAI1) represses transcription of hsa-miR-141-3p [TransmiR; PMID 25178837]
- SNAI2 (Zinc finger protein SNAI2) represses transcription of hsa-miR-141-3p [TransmiR; PMID 23447531]
- SOX2 (Transcription factor SOX-2) represses transcription of hsa-miR-141-3p [TransmiR; PMID 24658157]
- SPRR2A (Small proline-rich protein 2A) represses transcription of hsa-miR-141-3p [TransmiR; PMID 24123265]
- TGFB1 (Transforming growth factor beta-1 proprotein) represses transcription of hsa-miR-141-3p [TransmiR; PMID 18698484]
- TP53 (Cellular tumor antigen p53) induces transcription of hsa-miR-141-3p [TransmiR; PMID 21518799]
- TWIST1 (Twist-related protein 1) represses transcription of hsa-miR-141-3p [TransmiR; PMID 20473948]
- ZEB2 (Zinc finger E-box-binding homeobox 2) represses transcription of hsa-miR-141-3p [TransmiR; PMID 18829540]